Apom (MGI:MGI:1930124)
GO-CAM causal activity model. Organism: Mus musculus.

Annotated activities:
- Apom acts causally upstream of or within reverse cholesterol transport [PMID 15793583]
- Apom acts causally upstream of or within lipoprotein metabolic process [PMID 15793583]
Other statements:
- Apom (located in extracellular region) [PMID 15793583]